A biosynthetic gene cluster
Organism: Anabaena sp. 90 (NCBI taxon 46234)
Biosynthetic class: NRPS, Type I (release by hydrolysis)
Locus: GU174493.1. Evidence linking the locus to the compound: Enzymatic assays
Annotation: completeness complete, quality questionable.

Genes, in cluster order
aptA1 (ACZ55945.1; 2195 aa, + strand): non-ribosomal peptide synthetase. predicted role: biosynthetic; domain order AMP-binding - PCP - Condensation_LCL - AMP-binding - PCP - Epimerization - TIGR01720 - NRPS-COM_Cterm
aptA2 (ACZ55942.1; 2174 aa, + strand): non-ribosomal peptide synthetase. predicted role: biosynthetic; domain order AMP-binding - PCP - Condensation_LCL - AMP-binding - PCP - Epimerization - TIGR01720 - NRPS-COM_Cterm
aptB (ACZ55943.1; 1069 aa, + strand): non-ribosomal peptide synthetase. predicted role: biosynthetic; domain order NRPS-COM_Nterm - Condensation_DCL - AMP-binding - PCP
aptC (ACZ55944.1; 2565 aa, + strand): non-ribosomal peptide synthetase. predicted role: biosynthetic; domain order Condensation_LCL - AMP-binding - PCP - Condensation_LCL - AMP-binding - nMT - PCP
aptD (ACZ55946.1; 1403 aa, + strand): non-ribosomal peptide synthetase. predicted role: biosynthetic; domain order Condensation_LCL - AMP-binding - PCP - Thioesterase
aptE (ACZ55947.1; 392 aa, + strand): hydroxymethylglutaryl-CoA lyase-like protein. predicted role: biosynthetic; domains HMGL-like
aptF (ACZ55948.1; 765 aa, + strand): ABC transporter. predicted role: transport

Assembly line
Module A0 on aptA1 (NRPS type1): adenylation selecting arginine, lysine [Structure-based inference [doi:10.1016/j.chembiol.2010.01.017]]
Module A1 on aptA1 (NRPS type1): condensation (LCL) - adenylation selecting lysine [ATP-PPi exchange assay [doi:10.1016/j.chembiol.2010.01.017]] - epimerase
Module B0 on aptA2 (NRPS type1): adenylation selecting tyrosine [ATP-PPi exchange assay [doi:10.1016/j.chembiol.2010.01.017]]
Module B1 on aptA2 (NRPS type1): condensation (LCL) - adenylation selecting lysine [ATP-PPi exchange assay [doi:10.1016/j.chembiol.2010.01.017]] - epimerase
Module 2 on aptB (NRPS type1): condensation (DCL) - adenylation selecting valine [ATP-PPi exchange assay]
Module 3 on aptC (NRPS type1): condensation (LCL) - adenylation selecting homotyrosine, alanine, isoleucine, valine, leucine, tyrosine [ATP-PPi exchange assay [doi:10.1016/j.chembiol.2010.01.017]]
Module 4 on aptC (NRPS type1): condensation (LCL) - adenylation selecting alanine [Structure-based inference [doi:10.1016/j.chembiol.2010.01.017]] - methyltransferase
Module 5 on aptD (NRPS type1): condensation (LCL) - adenylation selecting phenylalanine [ATP-PPi exchange assay [doi:10.1016/j.chembiol.2010.01.017]]

References: PMID 20338518, doi:10.1016/j.chembiol.2010.01.017

This cluster makes anabaenopeptin (MIBiG BGC0000302).

Compounds
anabaenopeptin: C42H62N10O9, 850.4701 Da; SMILES C[C@H]1C(=O)N[C@H](C(=O)NCCCC[C@H](C(=O)N[C@H](C(=O)N([C@H](C(=O)N1C)CCC2=CC=C(C=C2)O)C)C(C)C)NC(=O)N[C@@H](CCCN=C(N)N)C(=O)O)CC3=CC=CC=C3; bioactivity: inhibitor; database ids pubchem:44558924